MNXR198151: 3-dehydro-L-gulonate carboxy-lyase

Reaction: Lyxulose + CO2 = H(+) + 3-dehydro-L-gulonate
Mass and charge balanced.
Compounds:
- Lyxulose (MNXM1371094; chebi:165240), C5H10O5, charge 0, SMILES OCC1(O)OC[C@H](O)[C@H]1O
- CO2 (MNXM13; chebi:16526), CO2, charge 0, SMILES O=C=O
- H(+) (MNXM1; mnx:PROTON), H, charge 1, SMILES [H+]
- 3-dehydro-L-gulonate (MNXM736; chebi:57655), C6H9O7, charge -1, SMILES O=C([O-])[C@@H](O)C(=O)[C@H](O)[C@@H](O)CO
EC numbers: 4.1.1.34 (dehydro-L-gulonate decarboxylase)

The same reaction in each source database:
- KEGG R01905 (3-dehydro-L-gulonate carboxy-lyase): 3-Dehydro-L-gulonate <=> L-Xylulose + CO2
- ModelSEED rxn01393 (3-Dehydro-L-gulonate carboxy-lyase; 3-dehydro-L-gulonate carboxy-lyase; 3-dehydro-L-gulonate carboxy-lyase (L-xylulose-forming); 3-keto-L-gulonate decarboxylase; R01905; dehydro-L-gulonate decarboxylase; keto-L-gulonate decarboxylase): H+ + 3-Dehydro-L-gulonate = CO2 + L-Lyxulose
